alg12 (ZFIN:ZDB-GENE-041210-295)
GO-CAM causal activity model. Organism: Danio rerio.

Annotated activities:
- alg12 has alpha-1,6-mannosyltransferase activity [GO_REF:0000024]
- alg12 acts causally upstream of or within dolichol-linked oligosaccharide biosynthetic process [GO_REF:0000024]
Other statements:
- alg12 (located in endoplasmic reticulum) [GO_REF:0000024]